One subsystem of iPC815, a genome-scale metabolic model of Yersinia pestis CO92: 205 reactions and 16 genes (part 1 of 2).

1. CDP-Diacylglycerol pyrophostatase (n-C12:0), EC 3.6.1.26
   CDP-1,2-didodecanoylglycerol + H2O -> CMP + 2 H+ + 1,2-didodecanoyl-sn-glycerol 3-phosphate  (cytosol)
   Genes: YPO_RS21045 [YPO3986]

2. Phosphatidate phosphatase (n-C12:0)
   H2O + 1,2-didodecanoyl-sn-glycerol 3-phosphate -> 1,2-Diacyl-sn-glycerol (didodecanoyl, n-C12:0) + Phosphate  (cytosol)
   Genes: pgpB [YPO2223]

3. Diacylglycerol kinase (n-C12:0)
   1,2-Diacyl-sn-glycerol (didodecanoyl, n-C12:0) + ATP -> ADP + H+ + 1,2-didodecanoyl-sn-glycerol 3-phosphate  (cytosol)
   Genes: YPO_RS02580 [YPO0313]

4. CDP-Diacylglycerol pyrophostatase (n-C14:0), EC 3.6.1.26
   CDP-1,2-ditetradecanoylglycerol + H2O -> CMP + 2 H+ + 1,2-ditetradecanoyl-sn-glycerol 3-phosphate  (cytosol)
   Genes: YPO_RS21045 [YPO3986]

5. Phosphatidate phosphatase (n-C14:0)
   H2O + 1,2-ditetradecanoyl-sn-glycerol 3-phosphate -> 1,2-Diacyl-sn-glycerol (ditetradecanoyl, n-C14:0) + Phosphate  (cytosol)
   Genes: pgpB [YPO2223]

6. Diacylglycerol kinase (n-C14:0)
   1,2-Diacyl-sn-glycerol (ditetradecanoyl, n-C14:0) + ATP -> ADP + H+ + 1,2-ditetradecanoyl-sn-glycerol 3-phosphate  (cytosol)
   Genes: YPO_RS02580 [YPO0313]

7. CDP-Diacylglycerol pyrophostatase (n-C14:1), EC 3.6.1.26
   CDP-1,2-ditetradec-7-enoylglycerol + H2O -> CMP + 2 H+ + 1,2-ditetradec-7-enoyl-sn-glycerol 3-phosphate  (cytosol)
   Genes: YPO_RS21045 [YPO3986]

8. Phosphatidate phosphatase (n-C14:1)
   H2O + 1,2-ditetradec-7-enoyl-sn-glycerol 3-phosphate -> 1,2-Diacyl-sn-glycerol (ditetradec-7-enoyl, n-C14:1) + Phosphate  (cytosol)
   Genes: pgpB [YPO2223]

9. Diacylglycerol kinase (n-C14:1)
   1,2-Diacyl-sn-glycerol (ditetradec-7-enoyl, n-C14:1) + ATP -> ADP + H+ + 1,2-ditetradec-7-enoyl-sn-glycerol 3-phosphate  (cytosol)
   Genes: YPO_RS02580 [YPO0313]

10. CDP-Diacylglycerol pyrophostatase (n-C16:0), EC 3.6.1.26
   CDP-1,2-dihexadecanoylglycerol + H2O -> CMP + 2 H+ + 1,2-dihexadecanoyl-sn-glycerol 3-phosphate  (cytosol)
   Genes: YPO_RS21045 [YPO3986]

11. Phosphatidate phosphatase (n-C16:0), EC 3.1.3.4
   H2O + 1,2-dihexadecanoyl-sn-glycerol 3-phosphate -> 1,2-Diacyl-sn-glycerol (dihexadecanoyl, n-C16:0) + Phosphate  (cytosol)
   Genes: pgpB [YPO2223]

12. Diacylglycerol kinase (n-C16:0), EC 2.7.1.107
   1,2-Diacyl-sn-glycerol (dihexadecanoyl, n-C16:0) + ATP -> ADP + H+ + 1,2-dihexadecanoyl-sn-glycerol 3-phosphate  (cytosol)
   Genes: YPO_RS02580 [YPO0313]

13. CDP-Diacylglycerol pyrophostatase (n-C16:1), EC 3.6.1.26
   CDP-1,2-dihexadec-9-enoylglycerol + H2O -> CMP + 2 H+ + 1,2-dihexadec-9-enoyl-sn-glycerol 3-phosphate  (cytosol)
   Genes: YPO_RS21045 [YPO3986]

14. Phosphatidate phosphatase (n-C16:1)
   H2O + 1,2-dihexadec-9-enoyl-sn-glycerol 3-phosphate -> 1,2-Diacyl-sn-glycerol (dihexadec-9-enoyl, n-C16:1) + Phosphate  (cytosol)
   Genes: pgpB [YPO2223]

15. Diacylglycerol kinase (n-C16:1)
   1,2-Diacyl-sn-glycerol (dihexadec-9-enoyl, n-C16:1) + ATP -> ADP + H+ + 1,2-dihexadec-9-enoyl-sn-glycerol 3-phosphate  (cytosol)
   Genes: YPO_RS02580 [YPO0313]

16. CDP-Diacylglycerol pyrophostatase (n-C18:0), EC 3.6.1.26
   CDP-1,2-dioctadecanoylglycerol + H2O -> CMP + 2 H+ + 1,2-dioctadecanoyl-sn-glycerol 3-phosphate  (cytosol)
   Genes: YPO_RS21045 [YPO3986]

17. Phosphatidate phosphatase (n-C18:0)
   H2O + 1,2-dioctadecanoyl-sn-glycerol 3-phosphate -> 1,2-Diacyl-sn-glycerol (dioctadecanoyl, n-C18:0) + Phosphate  (cytosol)
   Genes: pgpB [YPO2223]

18. Diacylglycerol kinase (n-C18:0)
   1,2-Diacyl-sn-glycerol (dioctadecanoyl, n-C18:0) + ATP -> ADP + H+ + 1,2-dioctadecanoyl-sn-glycerol 3-phosphate  (cytosol)
   Genes: YPO_RS02580 [YPO0313]

19. CDP-Diacylglycerol pyrophostatase (n-C18:1), EC 3.6.1.26
   CDP-1,2-dioctadec-11-enoylglycerol + H2O -> CMP + 2 H+ + 1,2-dioctadec-11-enoyl-sn-glycerol 3-phosphate  (cytosol)
   Genes: YPO_RS21045 [YPO3986]

20. Phosphatidate phosphatase (n-C18:1)
   H2O + 1,2-dioctadec-11-enoyl-sn-glycerol 3-phosphate -> 1,2-Diacyl-sn-glycerol (dioctadec-11-enoyl, n-C18:1) + Phosphate  (cytosol)
   Genes: pgpB [YPO2223]

21. Diacylglycerol kinase (n-C18:1)
   1,2-Diacyl-sn-glycerol (dioctadec-11-enoyl, n-C18:1) + ATP -> ADP + H+ + 1,2-dioctadec-11-enoyl-sn-glycerol 3-phosphate  (cytosol)
   Genes: YPO_RS02580 [YPO0313]

22. Glycerophosphodiester phosphodiesterase (Glycerophosphocholine), EC 3.1.4.46, 3.1.4.2
   Sn-Glycero-3-phosphocholine + H2O -> Choline + Glycerol 3-phosphate + H+  (cytosol)
   Genes: glpQ [YPO3827]

23. Glycerol-3-phosphate acyltransferase (C12:0), EC 2.3.1.15
   Dodecanoyl-ACP (n-C12:0ACP) + Glycerol 3-phosphate -> 1-dodecanoyl-sn-glycerol 3-phosphate + Acyl carrier protein  (cytosol)
   Genes: plsB [YPO0312]

24. 1-tetradecanoyl-sn-glycerol 3-phosphate O-acyltransferase (n-C12:0), EC 2.3.1.51
   1-dodecanoyl-sn-glycerol 3-phosphate + Dodecanoyl-ACP (n-C12:0ACP) -> Acyl carrier protein + 1,2-didodecanoyl-sn-glycerol 3-phosphate  (cytosol)
   Genes: YPO_RS04335 [YPO0672]

25. Glycerol-3-phosphate acyltransferase (C14:0), EC 2.3.1.15
   Glycerol 3-phosphate + Myristoyl-ACP (n-C14:0ACP) -> 1-tetradecanoyl-sn-glycerol 3-phosphate + Acyl carrier protein  (cytosol)
   Genes: plsB [YPO0312]

26. 1-tetradecanoyl-sn-glycerol 3-phosphate O-acyltransferase (n-C14:0), EC 2.3.1.51
   1-tetradecanoyl-sn-glycerol 3-phosphate + Myristoyl-ACP (n-C14:0ACP) -> Acyl carrier protein + 1,2-ditetradecanoyl-sn-glycerol 3-phosphate  (cytosol)
   Genes: YPO_RS04335 [YPO0672]

27. Glycerol-3-phosphate acyltransferase (C14:1), EC 2.3.1.15
   Glycerol 3-phosphate + Cis-tetradec-7-enoyl-[acyl-carrier protein] (n-C14:1) -> 1-tetradec-7-enoyl-sn-glycerol 3-phosphate + Acyl carrier protein  (cytosol)
   Genes: plsB [YPO0312]

28. 1-tetradec-7-enoyl-sn-glycerol 3-phosphate O-acyltransferase (n-C14:1), EC 2.3.1.51
   1-tetradec-7-enoyl-sn-glycerol 3-phosphate + Cis-tetradec-7-enoyl-[acyl-carrier protein] (n-C14:1) -> Acyl carrier protein + 1,2-ditetradec-7-enoyl-sn-glycerol 3-phosphate  (cytosol)
   Genes: YPO_RS04335 [YPO0672]

29. Glycerol-3-phosphate acyltransferase (C16:0), EC 2.3.1.15
   Glycerol 3-phosphate + Palmitoyl-ACP (n-C16:0ACP) -> 1-hexadecanoyl-sn-glycerol 3-phosphate + Acyl carrier protein  (cytosol)
   Genes: plsB [YPO0312]

30. 1-hexadecanoyl-sn-glycerol 3-phosphate O-acyltransferase (n-C16:0), EC 2.3.1.51
   1-hexadecanoyl-sn-glycerol 3-phosphate + Palmitoyl-ACP (n-C16:0ACP) -> Acyl carrier protein + 1,2-dihexadecanoyl-sn-glycerol 3-phosphate  (cytosol)
   Genes: YPO_RS04335 [YPO0672]

31. Glycerol-3-phosphate acyltransferase (C16:1), EC 2.3.1.15
   Glycerol 3-phosphate + Cis-hexadec-9-enoyl-[acyl-carrier protein] (n-C16:1) -> 1-hexadec-9-enoyl-sn-glycerol 3-phosphate + Acyl carrier protein  (cytosol)
   Genes: plsB [YPO0312]

32. 1-hexadec-7-enoyl-sn-glycerol 3-phosphate O-acyltransferase (n-C16:1), EC 2.3.1.51
   1-hexadec-9-enoyl-sn-glycerol 3-phosphate + Cis-hexadec-9-enoyl-[acyl-carrier protein] (n-C16:1) -> Acyl carrier protein + 1,2-dihexadec-9-enoyl-sn-glycerol 3-phosphate  (cytosol)
   Genes: YPO_RS04335 [YPO0672]

33. Glycerol-3-phosphate acyltransferase (C18:0), EC 2.3.1.15
   Glycerol 3-phosphate + Octadecanoyl-ACP (n-C18:0ACP) -> 1-octadecanoyl-sn-glycerol 3-phosphate + Acyl carrier protein  (cytosol)
   Genes: plsB [YPO0312]

34. 1-octadecanoyl-sn-glycerol 3-phosphate O-acyltransferase (n-C18:0), EC 2.3.1.51
   1-octadecanoyl-sn-glycerol 3-phosphate + Octadecanoyl-ACP (n-C18:0ACP) -> Acyl carrier protein + 1,2-dioctadecanoyl-sn-glycerol 3-phosphate  (cytosol)
   Genes: YPO_RS04335 [YPO0672]

35. Glycerol-3-phosphate acyltransferase (C18:1), EC 2.3.1.15
   Glycerol 3-phosphate + Cis-octadec-11-enoyl-[acyl-carrier protein] (n-C18:1) -> 1-octadec-11-enoyl-sn-glycerol 3-phosphate + Acyl carrier protein  (cytosol)
   Genes: plsB [YPO0312]

36. 1-octadec-7-enoyl-sn-glycerol 3-phosphate O-acyltransferase (n-C18:1), EC 2.3.1.51
   1-octadec-11-enoyl-sn-glycerol 3-phosphate + Cis-octadec-11-enoyl-[acyl-carrier protein] (n-C18:1) -> Acyl carrier protein + 1,2-dioctadec-11-enoyl-sn-glycerol 3-phosphate  (cytosol)
   Genes: YPO_RS04335 [YPO0672]

37. Phosphatidylglycerol synthase (n-C12:0), EC 2.7.8.5
   CDP-1,2-didodecanoylglycerol + Glycerol 3-phosphate <-> CMP + H+ + Phosphatidylglycerophosphate (didodecanoyl, n-C12:0)  (cytosol)
   Genes: pgsA [YPO1867]

38. Phosphatidylglycerol phosphate phosphatase (n-C14:0), EC 3.1.3.27
   H2O + Phosphatidylglycerophosphate (didodecanoyl, n-C12:0) -> Phosphatidylglycerol (didodecanoyl, n-C12:0) + Phosphate  (cytosol)
   Genes: pgpB [YPO2223] or pgpA [YPO3179]

39. Lysophospholipase L2 (acyltransferase, 2-acyl-glycerophosphoethanolamine, n-C12:0)
   2-Acyl-sn-glycero-3-phosphoethanolamine (n-C12:0) + Phosphatidylglycerol (didodecanoyl, n-C12:0) -> Acyl phosphatidylglycerol (n-C12:0) + Sn-Glycero-3-phosphoethanolamine  (cytosol)
   Genes: pldB [YPO3830]

40. Glycerophosphodiester phosphodiesterase (Glycerophosphoethanolamine), EC 3.1.4.46, 3.1.4.2
   Sn-Glycero-3-phosphoethanolamine + H2O -> Ethanolamine + Glycerol 3-phosphate + H+  (cytosol)
   Genes: glpQ [YPO3827]

41. Phosphatidylglycerol synthase (n-C14:0)
   CDP-1,2-ditetradecanoylglycerol + Glycerol 3-phosphate <-> CMP + H+ + Phosphatidylglycerophosphate (ditetradecanoyl, n-C14:0)  (cytosol)
   Genes: pgsA [YPO1867]

42. Phosphatidylglycerol phosphate phosphatase (n-C14:0)
   H2O + Phosphatidylglycerophosphate (ditetradecanoyl, n-C14:0) -> Phosphatidylglycerol (ditetradecanoyl, n-C14:0) + Phosphate  (cytosol)
   Genes: pgpA [YPO3179] or pgpB [YPO2223]

43. Lysophospholipase L2 (acyltransferase, 2-acyl-glycerophosphoethanolamine, n-C14:0)
   2-Acyl-sn-glycero-3-phosphoethanolamine (n-C14:0) + Phosphatidylglycerol (ditetradecanoyl, n-C14:0) -> Acyl phosphatidylglycerol (n-C14:0) + Sn-Glycero-3-phosphoethanolamine  (cytosol)
   Genes: pldB [YPO3830]

44. Lysophospholipase L2 (acyltransferase, 2-acyl-glycerophosphoglycerol, n-C14:0)
   2-Acyl-sn-glycero-3-phosphoglycerol (n-C14:0) + Phosphatidylglycerol (ditetradecanoyl, n-C14:0) -> Acyl phosphatidylglycerol (n-C14:0) + Glycerophosphoglycerol  (cytosol)
   Genes: pldB [YPO3830]

45. Glycerophosphodiester phosphodiesterase (Glycerophosphoglycerol), EC 3.1.4.46
   Glycerophosphoglycerol + H2O -> Glycerol 3-phosphate + Glycerol + H+  (cytosol)
   Genes: glpQ [YPO3827]

46. Phosphatidylglycerol synthase (n-C14:1)
   CDP-1,2-ditetradec-7-enoylglycerol + Glycerol 3-phosphate <-> CMP + H+ + Phosphatidylglycerophosphate (ditetradec-7-enoyl, n-C14:1)  (cytosol)
   Genes: pgsA [YPO1867]

47. Phosphatidylglycerol phosphate phosphatase (n-C14:1)
   H2O + Phosphatidylglycerophosphate (ditetradec-7-enoyl, n-C14:1) -> Phosphatidylglycerol (ditetradec-7-enoyl, n-C14:1) + Phosphate  (cytosol)
   Genes: pgpB [YPO2223] or pgpA [YPO3179]

48. Lysophospholipase L2 (acyltransferase, 2-acyl-glycerophosphoethanolamine, n-C14:1)
   2-Acyl-sn-glycero-3-phosphoethanolamine (n-C14:1) + Phosphatidylglycerol (ditetradec-7-enoyl, n-C14:1) -> Acyl phosphatidylglycerol (n-C14:1) + Sn-Glycero-3-phosphoethanolamine  (cytosol)
   Genes: pldB [YPO3830]

49. Lysophospholipase L2 (acyltransferase, 2-acyl-glycerophosphoglycerol, n-C14:1)
   2-Acyl-sn-glycero-3-phosphoglycerol (n-C14:1) + Phosphatidylglycerol (ditetradec-7-enoyl, n-C14:1) -> Acyl phosphatidylglycerol (n-C14:1) + Glycerophosphoglycerol  (cytosol)
   Genes: pldB [YPO3830]

50. Phosphatidylglycerol synthase (n-C16:0), EC 2.7.8.5
   CDP-1,2-dihexadecanoylglycerol + Glycerol 3-phosphate <-> CMP + H+ + Phosphatidylglycerophosphate (dihexadecanoyl, n-C16:0)  (cytosol)
   Genes: pgsA [YPO1867]

51. Phosphatidylglycerol phosphate phosphatase (n-C16:0), EC 3.1.3.27
   H2O + Phosphatidylglycerophosphate (dihexadecanoyl, n-C16:0) -> Phosphatidylglycerol (dihexadecanoyl, n-C16:0) + Phosphate  (cytosol)
   Genes: pgpA [YPO3179] or pgpB [YPO2223]

52. Lysophospholipase L2 (acyltransferase, 2-acyl-glycerophosphoethanolamine, n-C16:0)
   2-Acyl-sn-glycero-3-phosphoethanolamine (n-C16:0) + Phosphatidylglycerol (dihexadecanoyl, n-C16:0) -> Acyl phosphatidylglycerol (n-C16:0) + Sn-Glycero-3-phosphoethanolamine  (cytosol)
   Genes: pldB [YPO3830]

53. Lysophospholipase L2 (acyltransferase, 2-acyl-glycerophosphoglycerol, n-C16:0)
   2-Acyl-sn-glycero-3-phosphoglycerol (n-C16:0) + Phosphatidylglycerol (dihexadecanoyl, n-C16:0) -> Acyl phosphatidylglycerol (n-C16:0) + Glycerophosphoglycerol  (cytosol)
   Genes: pldB [YPO3830]

54. Phosphatidylglycerol synthase (n-C16:1), EC 2.7.8.5
   CDP-1,2-dihexadec-9-enoylglycerol + Glycerol 3-phosphate <-> CMP + H+ + Phosphatidylglycerophosphate (dihexadec-9-enoyl, n-C16:1)  (cytosol)
   Genes: pgsA [YPO1867]

55. Phosphatidylglycerol phosphate phosphatase (n-C16:1), EC 3.1.3.27
   H2O + Phosphatidylglycerophosphate (dihexadec-9-enoyl, n-C16:1) -> Phosphatidylglycerol (dihexadec-9-enoyl, n-C16:1) + Phosphate  (cytosol)
   Genes: pgpA [YPO3179] or pgpB [YPO2223]

56. Cyclopropane fatty acid synthase (Phosphatidylglycerol, n-C16:0), EC 2.1.1.79
   2 S-Adenosyl-L-methionine + Phosphatidylglycerol (dihexadec-9-enoyl, n-C16:1) -> 2 S-Adenosyl-L-homocysteine + Cyclopropane phosphatidylglycerol (dihexadec-9,10-cyclo-anoyl, n-C16:0 cyclo) + 2 H+  (cytosol)
   Genes: cfa [YPO2390]

57. Lysophospholipase L2 (acyltransferase, 2-acyl-glycerophosphoethanolamine, n-C16:1)
   2-Acyl-sn-glycero-3-phosphoethanolamine (n-C16:1) + Phosphatidylglycerol (dihexadec-9-enoyl, n-C16:1) -> Acyl phosphatidylglycerol (n-C16:1) + Sn-Glycero-3-phosphoethanolamine  (cytosol)
   Genes: pldB [YPO3830]

58. Lysophospholipase L2 (acyltransferase, 2-acyl-glycerophosphoglycerol, n-C16:1)
   2-Acyl-sn-glycero-3-phosphoglycerol (n-C16:1) + Phosphatidylglycerol (dihexadec-9-enoyl, n-C16:1) -> Acyl phosphatidylglycerol (n-C16:1) + Glycerophosphoglycerol  (cytosol)
   Genes: pldB [YPO3830]

59. Phosphatidylglycerol synthase (n-C18:0), EC 2.7.8.5
   CDP-1,2-dioctadecanoylglycerol + Glycerol 3-phosphate <-> CMP + H+ + Phosphatidylglycerophosphate (dioctadecanoyl, n-C18:0)  (cytosol)
   Genes: pgsA [YPO1867]

60. Phosphatidylglycerol phosphate phosphatase (n-C18:0), EC 3.1.3.27
   H2O + Phosphatidylglycerophosphate (dioctadecanoyl, n-C18:0) -> Phosphatidylglycerol (dioctadecanoyl, n-C18:0) + Phosphate  (cytosol)
   Genes: pgpB [YPO2223] or pgpA [YPO3179]

61. Lysophospholipase L2 (acyltransferase, 2-acyl-glycerophosphoethanolamine, n-C18:0)
   2-Acyl-sn-glycero-3-phosphoethanolamine (n-C18:0) + Phosphatidylglycerol (dioctadecanoyl, n-C18:0) -> Acyl phosphatidylglycerol (n-C18:0) + Sn-Glycero-3-phosphoethanolamine  (cytosol)
   Genes: pldB [YPO3830]

62. Lysophospholipase L2 (acyltransferase, 2-acyl-glycerophosphoglycerol, n-C18:0)
   2-Acyl-sn-glycero-3-phosphoglycerol (n-C18:0) + Phosphatidylglycerol (dioctadecanoyl, n-C18:0) -> Acyl phosphatidylglycerol (n-C18:0) + Glycerophosphoglycerol  (cytosol)
   Genes: pldB [YPO3830]

63. Phosphatidylglycerol synthase (n-C18:1), EC 2.7.8.5
   CDP-1,2-dioctadec-11-enoylglycerol + Glycerol 3-phosphate <-> CMP + H+ + Phosphatidylglycerophosphate (dioctadec-11-enoyl, n-C18:1)  (cytosol)
   Genes: pgsA [YPO1867]

64. Phosphatidylglycerol phosphate phosphatase (n-C18:1), EC 3.1.3.27
   H2O + Phosphatidylglycerophosphate (dioctadec-11-enoyl, n-C18:1) -> Phosphatidylglycerol (dioctadec-11-enoyl, n-C18:1) + Phosphate  (cytosol)
   Genes: pgpA [YPO3179] or pgpB [YPO2223]

65. Cyclopropane fatty acid synthase (Phosphatidylglycerol, n-C18:0), EC 2.1.1.79
   2 S-Adenosyl-L-methionine + Phosphatidylglycerol (dioctadec-11-enoyl, n-C18:1) -> 2 S-Adenosyl-L-homocysteine + Cyclopropane phosphatidylglycerol (dioctadec-11,12-cyclo-anoyl, n-C18:0 cyclo) + 2 H+  (cytosol)
   Genes: cfa [YPO2390]

66. Lysophospholipase L2 (acyltransferase, 2-acyl-glycerophosphoethanolamine, n-C18:1)
   2-Acyl-sn-glycero-3-phosphoethanolamine (n-C18:1) + Phosphatidylglycerol (dioctadec-11-enoyl, n-C18:1) -> Acyl phosphatidylglycerol (n-C18:1) + Sn-Glycero-3-phosphoethanolamine  (cytosol)
   Genes: pldB [YPO3830]

67. Lysophospholipase L2 (acyltransferase, 2-acyl-glycerophosphoglycerol, n-C18:1)
   2-Acyl-sn-glycero-3-phosphoglycerol (n-C18:1) + Phosphatidylglycerol (dioctadec-11-enoyl, n-C18:1) -> Acyl phosphatidylglycerol (n-C18:1) + Glycerophosphoglycerol  (cytosol)
   Genes: pldB [YPO3830]

68. Lysophospholipase L2 (acyltransferase, 2-acyl-glycerophosphoglycerol, n-C12:0)
   2-Acyl-sn-glycero-3-phosphoglycerol (n-C12:0) + Phosphatidylglycerol (didodecanoyl, n-C12:0) -> Acyl phosphatidylglycerol (n-C12:0) + Glycerophosphoglycerol  (cytosol)
   Genes: pldB [YPO3830]

69. Glycerophosphodiester phosphodiesterase (Glycerophosphoserine), EC 3.1.4.46
   Glycerophosphoserine + H2O -> Glycerol 3-phosphate + H+ + L-Serine  (cytosol)
   Genes: glpQ [YPO3827]

70. Phosphatidylserine syntase (n-C12:0), EC 2.7.8.8
   CDP-1,2-didodecanoylglycerol + L-Serine -> CMP + H+ + Phosphatidylserine (didodecanoyl, n-C12:0)  (cytosol)
   Genes: pssA [YPO3273]

71. Phosphatidylserine decarboxylase (n-C12:0), EC 4.1.1.65
   H+ + Phosphatidylserine (didodecanoyl, n-C12:0) -> CO2 + Phosphatidylethanolamine (didodecanoyl, n-C12:0)  (cytosol)
   Genes: asd [YPO0364]

72. Phosphatidylserine syntase (n-C14:0)
   CDP-1,2-ditetradecanoylglycerol + L-Serine -> CMP + H+ + Phosphatidylserine (ditetradecanoyl, n-C14:0)  (cytosol)
   Genes: pssA [YPO3273]

73. Phosphatidylserine decarboxylase (n-C14:0)
   H+ + Phosphatidylserine (ditetradecanoyl, n-C14:0) -> CO2 + Phosphatidylethanolamine (ditetradecanoyl, n-C14:0)  (cytosol)
   Genes: asd [YPO0364]

74. Phosphatidylserine syntase (n-C14:1)
   CDP-1,2-ditetradec-7-enoylglycerol + L-Serine -> CMP + H+ + Phosphatidylserine (ditetradec-7-enoyl, n-C14:1)  (cytosol)
   Genes: pssA [YPO3273]

75. Phosphatidylserine decarboxylase (n-C14:1)
   H+ + Phosphatidylserine (ditetradec-7-enoyl, n-C14:1) -> CO2 + Phosphatidylethanolamine (ditetradec-7-enoyl, n-C14:1)  (cytosol)
   Genes: asd [YPO0364]

76. Phosphatidylserine syntase (n-C16:0), EC 2.7.8.8
   CDP-1,2-dihexadecanoylglycerol + L-Serine -> CMP + H+ + Phosphatidylserine (dihexadecanoyl, n-C16:0)  (cytosol)
   Genes: pssA [YPO3273]

77. Phosphatidylserine decarboxylase (n-C16:0), EC 4.1.1.65
   H+ + Phosphatidylserine (dihexadecanoyl, n-C16:0) -> CO2 + Phosphatidylethanolamine (dihexadecanoyl, n-C16:0)  (cytosol)
   Genes: asd [YPO0364]

78. Phosphatidylserine syntase (n-C16:1), EC 2.7.8.8
   CDP-1,2-dihexadec-9-enoylglycerol + L-Serine -> CMP + H+ + Phosphatidylserine (dihexadec-9-enoyl, n-C16:1)  (cytosol)
   Genes: pssA [YPO3273]

79. Phosphatidylserine decarboxylase (n-C16:1), EC 4.1.1.65
   H+ + Phosphatidylserine (dihexadec-9-enoyl, n-C16:1) -> CO2 + Phosphatidylethanolamine (dihexadec-9enoyl, n-C16:1)  (cytosol)
   Genes: asd [YPO0364]

80. Cyclopropane fatty acid synthase (Phosphatidylethanolamine, n-C16:0), EC 2.1.1.79
   2 S-Adenosyl-L-methionine + Phosphatidylethanolamine (dihexadec-9enoyl, n-C16:1) -> 2 S-Adenosyl-L-homocysteine + Cyclopropane phosphatidylethanolamine (dihexadec-9,10-cyclo-anoyl, n-C16:0 cyclo) + 2 H+  (cytosol)
   Genes: cfa [YPO2390]

81. Phosphatidylserine syntase (n-C18:0), EC 2.7.8.8
   CDP-1,2-dioctadecanoylglycerol + L-Serine -> CMP + H+ + Phosphatidylserine (dioctadecanoyl, n-C18:0)  (cytosol)
   Genes: pssA [YPO3273]

82. Phosphatidylserine decarboxylase (n-C18:0), EC 4.1.1.65
   H+ + Phosphatidylserine (dioctadecanoyl, n-C18:0) -> CO2 + Phosphatidylethanolamine (dioctadecanoyl, n-C18:0)  (cytosol)
   Genes: asd [YPO0364]

83. Phosphatidylserine syntase (n-C18:1), EC 2.7.8.8
   CDP-1,2-dioctadec-11-enoylglycerol + L-Serine -> CMP + H+ + Phosphatidylserine (dioctadec-11-enoyl, n-C18:1)  (cytosol)
   Genes: pssA [YPO3273]

84. Phosphatidylserine decarboxylase (n-C18:1), EC 4.1.1.65
   H+ + Phosphatidylserine (dioctadec-11-enoyl, n-C18:1) -> CO2 + Phosphatidylethanolamine (dioctadec-11-enoyl, n-C18:1)  (cytosol)
   Genes: asd [YPO0364]

85. Cyclopropane fatty acid synthase (Phosphatidylethanolamine, n-C18:0), EC 2.1.1.79
   2 S-Adenosyl-L-methionine + Phosphatidylethanolamine (dioctadec-11-enoyl, n-C18:1) -> 2 S-Adenosyl-L-homocysteine + Cyclopropane phosphatidylethanolamine (dioctadec-11,12-cyclo-anoyl, n-C18:0 cyclo) + 2 H+  (cytosol)
   Genes: cfa [YPO2390]

86. Glycerophosphodiester phosphodiesterase (Glycerophosphoinositol), EC 3.1.4.44
   Sn-Glycero-3-phospho-1-inositol + H2O -> Glycerol 3-phosphate + H+ + Myo-Inositol  (cytosol)
   Genes: glpQ [YPO3827]

87. Lysophospholipase L2 (2-acylglycerophosphotidate, n-C12:0), EC 3.1.1.5
   2-dodecanoyl-sn-glycerol 3-phosphate + H2O -> Dodecanoate (n-C12:0) + Glycerol 3-phosphate + 2 H+  (cytosol)
   Genes: pldB [YPO3830]

88. 2-acyl-glycerophospho-glycerol acyltransferase (n-C12:0)
   2-Acyl-sn-glycero-3-phosphoglycerol (n-C12:0) + ATP + Dodecanoate (n-C12:0) -> AMP + Phosphatidylglycerol (didodecanoyl, n-C12:0) + Diphosphate  (cytosol)
   Genes: aas [YPO0793]

89. 2-acyl-glycerophospho-ethanolamine acyltransferase (n-C12:0)
   2-Acyl-sn-glycero-3-phosphoethanolamine (n-C12:0) + ATP + Dodecanoate (n-C12:0) -> AMP + Phosphatidylethanolamine (didodecanoyl, n-C12:0) + Diphosphate  (cytosol)
   Genes: aas [YPO0793]

90. Lysophospholipase L2 (2-acylglycerophosphotidate, n-C14:0), EC 3.1.1.5
   2-tetradecanoyl-sn-glycerol 3-phosphate + H2O -> Glycerol 3-phosphate + 2 H+ + Tetradecanoate (n-C14:0)  (cytosol)
   Genes: pldB [YPO3830]

91. 2-acyl-glycerophospho-glycerol acyltransferase (n-C14:0)
   2-Acyl-sn-glycero-3-phosphoglycerol (n-C14:0) + ATP + Tetradecanoate (n-C14:0) -> AMP + Phosphatidylglycerol (ditetradecanoyl, n-C14:0) + Diphosphate  (cytosol)
   Genes: aas [YPO0793]

92. 2-acyl-glycerophospho-ethanolamine acyltransferase (n-C14:0)
   2-Acyl-sn-glycero-3-phosphoethanolamine (n-C14:0) + ATP + Tetradecanoate (n-C14:0) -> AMP + Phosphatidylethanolamine (ditetradecanoyl, n-C14:0) + Diphosphate  (cytosol)
   Genes: aas [YPO0793]

93. Lysophospholipase L2 (2-acylglycerophosphotidate, n-C14:1), EC 3.1.1.5
   2-tetradec-7-enoyl-sn-glycerol 3-phosphate + H2O -> Glycerol 3-phosphate + 2 H+ + Tetradecenoate (n-C14:1)  (cytosol)
   Genes: pldB [YPO3830]

94. 2-acyl-glycerophospho-glycerol acyltransferase (n-C14:1)
   2-Acyl-sn-glycero-3-phosphoglycerol (n-C14:1) + ATP + Tetradecenoate (n-C14:1) -> AMP + Phosphatidylglycerol (ditetradec-7-enoyl, n-C14:1) + Diphosphate  (cytosol)
   Genes: aas [YPO0793]

95. 2-acyl-glycerophospho-ethanolamine acyltransferase (n-C14:1)
   2-Acyl-sn-glycero-3-phosphoethanolamine (n-C14:1) + ATP + Tetradecenoate (n-C14:1) -> AMP + Phosphatidylethanolamine (ditetradec-7-enoyl, n-C14:1) + Diphosphate  (cytosol)
   Genes: aas [YPO0793]

96. Lysophospholipase L2 (2-acylglycerophosphotidate, n-C16:0), EC 3.1.1.5
   2-hexadecanoyl-sn-glycerol 3-phosphate + H2O -> Glycerol 3-phosphate + 2 H+ + Hexadecanoate (n-C16:0)  (cytosol)
   Genes: pldB [YPO3830]

97. 2-acyl-glycerophospho-glycerol acyltransferase (n-C16:0)
   2-Acyl-sn-glycero-3-phosphoglycerol (n-C16:0) + ATP + Hexadecanoate (n-C16:0) -> AMP + Phosphatidylglycerol (dihexadecanoyl, n-C16:0) + Diphosphate  (cytosol)
   Genes: aas [YPO0793]

98. 2-acyl-glycerophospho-ethanolamine acyltransferase (n-C16:0), EC 2.3.1.40
   2-Acyl-sn-glycero-3-phosphoethanolamine (n-C16:0) + ATP + Hexadecanoate (n-C16:0) -> AMP + Phosphatidylethanolamine (dihexadecanoyl, n-C16:0) + Diphosphate  (cytosol)
   Genes: aas [YPO0793]

99. Lysophospholipase L2 (2-acylglycerophosphotidate, n-C16:1)
   2-hexadec-9-enoyl-sn-glycerol 3-phosphate + H2O -> Glycerol 3-phosphate + 2 H+ + Hexadecenoate (n-C16:1)  (cytosol)
   Genes: pldB [YPO3830]

100. 2-acyl-glycerophospho-glycerol acyltransferase (n-C16:1)
   2-Acyl-sn-glycero-3-phosphoglycerol (n-C16:1) + ATP + Hexadecenoate (n-C16:1) -> AMP + Phosphatidylglycerol (dihexadec-9-enoyl, n-C16:1) + Diphosphate  (cytosol)
   Genes: aas [YPO0793]

101. 2-acyl-glycerophospho-ethanolamine acyltransferase (n-C16:1)
   2-Acyl-sn-glycero-3-phosphoethanolamine (n-C16:1) + ATP + Hexadecenoate (n-C16:1) -> AMP + Phosphatidylethanolamine (dihexadec-9enoyl, n-C16:1) + Diphosphate  (cytosol)
   Genes: aas [YPO0793]

102. Lysophospholipase L2 (2-acylglycerophosphotidate, n-C18:0), EC 3.1.1.5
   2-octadecanoyl-sn-glycerol 3-phosphate + H2O -> Glycerol 3-phosphate + 2 H+ + Octadecanoate (n-C18:0)  (cytosol)
   Genes: pldB [YPO3830]

103. 2-acyl-glycerophospho-glycerol acyltransferase (n-C18:0)
   2-Acyl-sn-glycero-3-phosphoglycerol (n-C18:0) + ATP + Octadecanoate (n-C18:0) -> AMP + Phosphatidylglycerol (dioctadecanoyl, n-C18:0) + Diphosphate  (cytosol)
   Genes: aas [YPO0793]

Subsystem: Glycerophospholipid Metabolism